Organism: Streptomyces ambofaciens

Member: Valine dehydrogenase, gene vdh, UniProt P42709, EC 1.4.1.23
  L-valine + NAD(+) + H2O = 3-methyl-2-oxobutanoate + NH4(+) + NADH + H(+) [RHEA:30763]
  Location: Cytoplasm
  Function: Oxidative deamination of branched-chain amino acids. The catabolism of valine is the major source of fatty acid precursors for macrolide biosynthesis and a vital source of antibiotic precursors.
  Evidence for the pathway: by similarity

Pathway: L-valine degradation (amino-acid degradation) in Streptomyces ambofaciens.
